Gene list: ROOT_APICAL_MERISTEM
Species: Arabidopsis thaliana
Database: PlantGSEA
Description: PO:0020147 root apical meristem
Authors: TAIR workers
Collection: PO

Genes (18):
- RUS1 (root UVB sensitive-like protein (Protein of unknown function, DUF647))
- CR4 (crinkly4)
- NAP7 (non-intrinsic ABC protein 7)
- CYP71 (cyclophilin71)
- WDR5a (Transducin/WD40 repeat-like superfamily protein)
- PRMT4B (protein arginine methyltransferase 4B)
- SKP2B (RNI-like superfamily protein)
- TPLATE (ARM repeat superfamily protein)
- AIL5 (AINTEGUMENTA-like 5)
- OBP1 (OBF binding protein 1)
- HMG2 (3-hydroxy-3-methylglutaryl-CoA reductase 2)
- URH1 (uridine-ribohydrolase 1)
- CYCA2;3 (CYCLIN A2;3)
- CAT8 (cationic amino acid transporter 8)
- CRN (Protein kinase superfamily protein)
- BARD1 (breast cancer associated RING 1)
- TPST (tyrosylprotein sulfotransferase)
- PRMT4A (protein arginine methyltransferase 4A)
